Category: Tim17 family
Organism: Homo sapiens
Source: HGNC, mainclass

Members (9):
NDUFA11, PXMP4, ROMO1, TIMM17A, TIMM17B, TIMM22, TIMM23, TIMMDC1, TMEM135